terephthalic acid
Oryzias latipes, Comparative Toxicogenomics Database, MeSH C011363

Terephthalic acid results in increased expression of mRNA:
- CYP17, CYP19B, STAR (PMID 26289545)
